EC 2.5.1.41: phosphoglycerol geranylgeranyltransferase

Other names: (S)-3-O-geranylgeranylglyceryl phosphate synthase; GGGPS; GGGP synthase
Class: Transferases (EC 2.-.-.-) > Transferring alkyl or aryl groups, other than methyl groups (EC 2.5.-.-) > Transferring alkyl or aryl groups, other than methyl groups (EC 2.5.1.-)
Reaction catalysed:
- sn-glycerol 1-phosphate + (2E,6E,10E)-geranylgeranyl diphosphate = sn-3-O-(geranylgeranyl)glycerol 1-phosphate + diphosphate
Rhea reactions: sn-glycerol 1-phosphate + (2E,6E,10E)-geranylgeranyl diphosphate = sn-3-O-(geranylgeranyl)glycerol 1-phosphate + diphosphate (RHEA:23404)
Comments:
- Catalyzes the first pathway-specific step in the biosynthesis of the core membrane diether lipids in archaebacteria.
- It catalyzes the alkylation of the primary hydroxy group in sn-glycerol 1-phosphate by geranylgeranyl diphosphate (GGPP) in a prenyltransfer reaction where a hydroxy group is the nucleophile in the acceptor substrate.
- The other enzymes involved in the biosynthesis of polar lipids in archaea are EC 1.1.1.261, EC 2.5.1.42 and EC 2.7.7.67, which lead to the formation of CDP-unsaturated archaeol.
- The final step in the pathway involves the addition of L-serine, with concomitant removal of CMP, leading to the production of unsaturated archaetidylserine.
Cofactors recorded on its proteins: Mg(2+) (66)
Pathways recorded on its proteins:
- Membrane lipid metabolism; glycerophospholipid metabolism (62)

Swiss-Prot proteins (66 in 66 organisms):
- Aeropyrum pernix (strain ATCC 700893 / DSM 11879 / JCM 9820 / NBRC 100138 / K1): APE_0621.1 (Q9YEF5)
- Archaeoglobus fulgidus (strain ATCC 49558 / DSM 4304 / JCM 9628 / NBRC 100126 / VC-16): AF_0403 (O29844)
- Caldivirga maquilingensis (strain ATCC 700844 / DSM 13496 / JCM 10307 / IC-167): Cmaq_0928 (A8MDA4)
- Cenarchaeum symbiosum (strain A): CENSYa_1828 (A0RYM1)
- Chitinophaga pinensis (strain ATCC 43595 / DSM 2588 / LMG 13176 / NBRC 15968 / NCIMB 11800 / UQM 2034): Cpin_0373 (C7PEQ0)
- Flavobacterium johnsoniae (strain ATCC 17061 / DSM 2064 / JCM 8514 / BCRC 14874 / CCUG 350202 / NBRC 14942 / NCIMB 11054 / UW101) (Cytophaga johnsonae): Fjoh_1584 (A5FJK8)
- Haloarcula marismortui (strain ATCC 43049 / DSM 3752 / JCM 8966 / VKM B-1809) (Halobacterium marismortui): rrnAC1650 (Q5V1N9)
- Halobacterium salinarum (strain ATCC 29341 / DSM 671 / R1): OE_1398R (B0R2Z3)
- Halobacterium salinarum (strain ATCC 700922 / JCM 11081 / NRC-1) (Halobacterium halobium): VNG_0252C (Q9HSF8)
- Haloquadratum walsbyi (strain DSM 16790 / HBSQ001): HQ_1269A (Q18KP6)
- Hyperthermus butylicus (strain DSM 5456 / JCM 9403 / PLM1-5): Hbut_0005 (A2BIS8)
- Ignicoccus hospitalis (strain KIN4/I / DSM 18386 / JCM 14125): Igni_0425 (A8A9K6)
- Korarchaeum cryptofilum (strain OPF8): Kcr_1391 (B1L6Q8)
- Metallosphaera sedula (strain ATCC 51363 / DSM 5348 / JCM 9185 / NBRC 15509 / TH2): Msed_2291 (A4YJ26)
- Methanobrevibacter smithii (strain ATCC 35061 / DSM 861 / OCM 144 / PS): Msm_0124 (A5UJF1)
- Methanocaldococcus jannaschii (strain ATCC 43067 / DSM 2661 / JAL-1 / JCM 10045 / NBRC 100440) (Methanococcus jannaschii): MJ1250 (Q58647)
- Methanocella arvoryzae (strain DSM 22066 / NBRC 105507 / MRE50): UNCMA_21970 (Q0W6K5)
- Methanococcoides burtonii (strain DSM 6242 / NBRC 107633 / OCM 468 / ACE-M): Mbur_1652 (Q12VH4)
- Methanococcus aeolicus (strain ATCC BAA-1280 / DSM 17508 / OCM 812 / Nankai-3): Maeo_1165 (A6UW70)
- Methanococcus maripaludis (strain C5 / ATCC BAA-1333): MmarC5_1677 (A4G0J0)
- Methanococcus maripaludis (strain C6 / ATCC BAA-1332): MmarC6_0942 (A9A8T4)
- Methanococcus maripaludis (strain C7 / ATCC BAA-1331): MmarC7_1004 (A6VHZ5)
- Methanococcus maripaludis (strain DSM 14266 / JCM 13030 / NBRC 101832 / S2 / LL): MMP0007 (Q6M1A9)
- Methanococcus vannielii (strain ATCC 35089 / DSM 1224 / JCM 13029 / OCM 148 / SB): Mevan_1213 (A6URI9)
- Methanocorpusculum labreanum (strain ATCC 43576 / DSM 4855 / Z): Mlab_1138 (A2SSK1)
- Methanoculleus marisnigri (strain ATCC 35101 / DSM 1498 / JR1): Memar_0769 (A3CTK2)
- Methanopyrus kandleri (strain AV19 / DSM 6324 / JCM 9639 / NBRC 100938): MK0642 (Q8TXM0)
- Methanoregula boonei (strain DSM 21154 / JCM 14090 / 6A8): Mboo_0860 (A7I6L7)
- Methanosarcina acetivorans (strain ATCC 35395 / DSM 2834 / JCM 12185 / C2A): MA_3969 (Q8TJ20)
- Methanosarcina barkeri (strain Fusaro / DSM 804): Mbar_A0675 (Q46EN8)
- Methanosarcina mazei (strain ATCC BAA-159 / DSM 3647 / Goe1 / Go1 / JCM 11833 / OCM 88) (Methanosarcina frisia): MM_0943 (Q8PYC0)
- Methanosphaera stadtmanae (strain ATCC 43021 / DSM 3091 / JCM 11832 / MCB-3): Msp_1291 (Q2NET5)
- Methanosphaerula palustris (strain ATCC BAA-1556 / DSM 19958 / E1-9c): Mpal_1300 (B8GHM9)
- Methanospirillum hungatei JF-1 (strain ATCC 27890 / DSM 864 / NBRC 100397 / JF-1): Mhun_1010 (Q2FQM4)
- Methanothermobacter marburgensis (strain ATCC BAA-927 / DSM 2133 / JCM 14651 / NBRC 100331 / OCM 82 / Marburg) (Methanobacterium thermoautotrophicum): MTBMA_c09410 (P0C882)
- Methanothermobacter thermautotrophicus (strain ATCC 29096 / DSM 1053 / JCM 10044 / NBRC 100330 / Delta H) (Methanobacterium thermoautotrophicum): MTH_552 (O26652)
- Methanothrix thermoacetophila (strain DSM 6194 / JCM 14653 / NBRC 101360 / PT) (Methanosaeta thermophila): Mthe_1238 (A0B8J3)
- Natronomonas pharaonis (strain ATCC 35678 / DSM 2160 / CIP 103997 / JCM 8858 / NBRC 14720 / NCIMB 2260 / Gabara) (Halobacterium pharaonis): NP_1224A (Q3IT31)
- Nitrosopumilus maritimus (strain SCM1): Nmar_1795 (A9A3Z1)
- Picrophilus torridus (strain ATCC 700027 / DSM 9790 / JCM 10055 / NBRC 100828 / KAW 2/3): PTO0183 (Q6L2N4)
- Pyrobaculum aerophilum (strain ATCC 51768 / DSM 7523 / JCM 9630 / CIP 104966 / NBRC 100827 / IM2): PAE3045 (Q8ZTX5)
- Pyrobaculum arsenaticum (strain DSM 13514 / JCM 11321 / PZ6): Pars_1793 (A4WLS7)
- Pyrobaculum calidifontis (strain DSM 21063 / JCM 11548 / VA1): Pcal_0985 (A3MUU3)
- Pyrobaculum islandicum (strain DSM 4184 / JCM 9189 / GEO3): Pisl_0443 (A1RRN9)
- Pyrobaculum neutrophilum (strain DSM 2338 / JCM 9278 / NBRC 100436 / V24Sta) (Thermoproteus neutrophilus): Tneu_1677 (B1YAF0)
- Pyrococcus abyssi (strain GE5 / Orsay): PYRAB11090 (Q9UZN7)
- Pyrococcus furiosus (strain ATCC 43587 / DSM 3638 / JCM 8422 / Vc1): PF1039 (Q8U213)
- Pyrococcus horikoshii (strain ATCC 700860 / DSM 12428 / JCM 9974 / NBRC 100139 / OT-3): PH1124 (O58851)
- Saccharolobus islandicus (strain L.S.2.15 / Lassen #1) (Sulfolobus islandicus): LS215_1988 (C3MRH0)
- Saccharolobus islandicus (strain M.14.25 / Kamchatka #1) (Sulfolobus islandicus): M1425_1879 (C3MY66)
- Saccharolobus islandicus (strain M.16.27) (Sulfolobus islandicus): M1627_1956 (C3MZJ5)
- Saccharolobus islandicus (strain M.16.4 / Kamchatka #3) (Sulfolobus islandicus): M164_1886 (C4KIS5)
- Saccharolobus islandicus (strain Y.G.57.14 / Yellowstone #1) (Sulfolobus islandicus): YG5714_1955 (C3N7L7)
- Saccharolobus islandicus (strain Y.N.15.51 / Yellowstone #2) (Sulfolobus islandicus): YN1551_0965 (C3NFV6)
- Saccharolobus solfataricus (strain ATCC 35092 / DSM 1617 / JCM 11322 / P2) (Sulfolobus solfataricus): SSO0259 (Q980N1)
- Spirosoma linguale (strain ATCC 33905 / DSM 74 / LMG 10896 / Claus 1): Slin_5644 (D2QS27)
- Staphylothermus marinus (strain ATCC 43588 / DSM 3639 / JCM 9404 / F1): Smar_0993 (A3DN81)
- Sulfolobus acidocaldarius (strain ATCC 33909 / DSM 639 / JCM 8929 / NBRC 15157 / NCIMB 11770): Saci_0728 (Q4JAS3)
- Sulfurisphaera tokodaii (strain DSM 16993 / JCM 10545 / NBRC 100140 / 7) (Sulfolobus tokodaii): STK_03100 (Q975W8)
- Thermococcus gammatolerans (strain DSM 15229 / JCM 11827 / EJ3): TGAM_1175 (C5A615)
- Thermococcus kodakarensis (strain ATCC BAA-918 / JCM 12380 / KOD1) (Pyrococcus kodakaraensis (strain KOD1)): TK1026 (Q5JDY1)
- Thermococcus sibiricus (strain DSM 12597 / MM 739): TSIB_0683 (C6A2A3)
- Thermofilum pendens (strain DSM 2475 / Hrk 5): Tpen_0633 (A1RXV6)
- Thermoplasma acidophilum (strain ATCC 25905 / DSM 1728 / JCM 9062 / NBRC 15155 / AMRC-C165): Ta0995 (Q9HJH3)
- Thermoplasma volcanium (strain ATCC 51530 / DSM 4299 / JCM 9571 / NBRC 15438 / GSS1): TV0745 (Q97AR4)
- Zunongwangia profunda (strain DSM 18752 / CCTCC AB 206139 / SM-A87) (Wangia profunda): ZPR_4469 (D5BCE4)
